Automatic matches of the figure's words to Homo sapiens gene names (unchecked): DKK1, APC, CTNNB1, DAAM1, DAAM2, RAC1, RHO

Caption: Diagram of canonical and non-canonical Wnt signaling pathways. Activation of the canonical Wnt pathway recruits DVL to the membrane, disrupting the destruction complex (AXIN1/2, APC, GSK3β, CK1α). Stabilized β-catenin accumulates in the cytoplasm and translocates to the nucleus to regulate gene transcription. Binding of DKK1 to LRP inhibits Wnt signaling by preventing Wnt ligand–receptor interaction, resulting in β-catenin phosphorylation and subsequent proteasomal degradation. The non-canonical Wnt pathway activates cytoskeletal remodeling and gene transcription via the PCP (ROCK/JNK) and Ca2+ (PKC/NFAT) signaling branches. This figure was drawn by Figdraw
Paper: The interrelationship between prostate cancer and osteoporosis: new perspectives on shared molecular pathways and treatment strategies. Zesong Jiang, et al. Int J Surg. 2026 Apr;112(4). PMC13105681, F3
Pathway figure: Diagram of canonical and non-canonical Wnt signaling pathways
